lipopolysaccharide core heptose (I) kinase (Lipopolysaccharide core heptose(I) kinase rfaP, rfaP, UniProt P25741)

Organism: Escherichia coli K-12
EC: 2.7.1.-

Function:
Involved in transferase activity, transferring phosphorus-containing groups. Catalyzes the phosphorylation of heptose(I) of the outer membrane lipopolysaccharide core.

Reactions catalysed:
glucosyl-(heptosyl)2-Kdo2-lipid A + Adenosine triphosphate => Adenosine diphosphate + Hydrogen Ion + glucosyl-(heptosyl)2-Kdo2-lipid A-phosphate